Enzyme class EC 3.1.31.-: Hydrolases > Acting on ester bonds > Endoribonucleases active with either ribo- or deoxyribonucleic acids and producing 3'-phosphomonoesters

Members:

- EC 3.1.31.1: micrococcal nuclease. Endonucleolytic cleavage to nucleoside 3'-phosphates and 3'-phosphooligonucleotide end-products
